EC 4.1.1.72: branched-chain-2-oxoacid decarboxylase

Reaction catalysed:
- (S)-3-methyl-2-oxopentanoate + H(+) = 2-methylbutanal + CO2
Other names: (3S)-3-methyl-2-oxopentanoate carboxy-lyase
Comments:
- Acts on a number of 2-oxo acids, with a high affinity toward branched-chain substrates.
- The aldehyde formed may be enzyme-bound, and may be an intermediate in the bacterial system for biosynthesis of branched-chain fatty acids.
Class: Lyases (EC 4.-.-.-) > Carbon-carbon lyases (EC 4.1.-.-) > Carboxy-lyases (EC 4.1.1.-)
Rhea reactions: (S)-3-methyl-2-oxopentanoate + H(+) = 2-methylbutanal + CO2 (RHEA:21108); 3-methyl-2-oxobutanoate + H(+) = 2-methylpropanal + CO2 (RHEA:54356); 4-methyl-2-oxopentanoate + H(+) = 3-methylbutanal + CO2 (RHEA:54360)
Cofactors recorded on its proteins: Mg(2+) (5), thiamine diphosphate (5)
Pathways recorded on its proteins:
- Amino-acid degradation; Ehrlich pathway (5)
- Fermentation; ethanol fermentation (3)

Swiss-Prot proteins (5 in 1 organisms):
- Saccharomyces cerevisiae (strain ATCC 204508 / S288c) (Baker's yeast): ARO10 (Q06408), PDC1 (P06169), PDC5 (P16467), PDC6 (P26263), THI3 (Q07471)
